Target: KCNA4
Organism: Homo sapiens
Identifier: P22459
Protein name: Potassium voltage-gated channel subfamily A member 4

Regulation collected from pathway and interaction resources:
LNX1 (E3 ubiquitin-protein ligase LNX) inhibits KCNA4 [Lit-BM-17, SIGNOR; PMID 22087225, 22889411]
CASK (Peripheral plasma membrane protein CASK) acts on KCNA4 [HPRD, PhosphoPoint; PMID 16637659]
PRKACA (cAMP-dependent protein kinase catalytic subunit alpha) acts on KCNA4 [PhosphoSite, iPTMnet; PMID 15955806]
Phosphorylation at Thr601 by PRKACA [PhosphoSite]
Binding partners, no direction known: ACTN2 [DOMINO, HPRD, Lit-BM-17, SPIKE; PMID 11389904, 16713569]; DLG1 [HINT, HPRD, LMPID, Lit-BM-17; PMID 12860415, 24550280, 33961781, 7477295, 8938729, 11997254]; DLG4 [DOMINO, HINT, HPRD, LMPID, Lit-BM-17, SPIKE; PMID 11937501, 11723117, 11744724, 12435606, 7477295, 8601796, 8938729, 9581762, 11997254]; ERBIN [HINT, InnateDB; PMID 11278603, 15123239]; NDUFA4L2 [HPRD, SPIKE; PMID 16169070]; SAT1 [HPRD, HuRI, IntAct, SPIKE; PMID 16169070, 32296183]

Intercellular roles and location: ion channel, peripheral, plasma membrane, receptor, transmembrane, transporter